ML 204
Homo sapiens, Comparative Toxicogenomics Database, MeSH C567966

Interactions in context:
- ML 204 inhibits the reaction [Aflatoxin B1 results in increased phosphorylation of MAPK1 protein] (PMID 27818125)
- ML 204 inhibits the reaction [Zeranol results in increased phosphorylation of MAPK1 protein] (PMID 27224899)
- ML 204 inhibits the reaction [Aflatoxin B1 results in increased phosphorylation of MAPK3 protein] (PMID 27818125)
- ML 204 inhibits the reaction [Zeranol results in increased phosphorylation of MAPK3 protein] (PMID 27224899)
